Organism: Rhizobium johnstonii (strain DSM 114642 / LMG 32736 / 3841) (Rhizobium leguminosarum bv. viciae)

Sub-pathway: sulfite from sulfate
Step 1 of 3: Sulfate adenylyltransferase subunit 2, gene cysD (RL1261), UniProt Q1MJV3, EC 2.7.7.4
  sulfate + ATP + H(+) = adenosine 5'-phosphosulfate + diphosphate [RHEA:18133]
  Function: With CysN forms the ATP sulfurylase (ATPS) that catalyzes the adenylation of sulfate producing adenosine 5'-phosphosulfate (APS) and diphosphate, the first enzymatic step in sulfur assimilation pathway. APS synthesis involves the formation of a high-energy phosphoric-sulfuric acid anhydride bond driven by GTP hydrolysis by CysN coupled to ATP hydrolysis by CysD.
  Evidence for the pathway: by sequence model

Pathway: hydrogen sulfide biosynthesis (sulfur metabolism) in Rhizobium johnstonii (strain DSM 114642 / LMG 32736 / 3841) (Rhizobium leguminosarum bv. viciae).
